Cysteine degradation

Source: MetaCrop pathway diagram (crop plants)
Compartment: cytosol

Processes:
1. H2O + L-cysteine <=> H2S + pyruvate + NH3
   catalysed by: cystathionine gamma-lyase (EC 4.4.1.1)
